ZNF121 (Homo sapiens): relations recorded in Comparative Toxicogenomics Database

ZNF121 is affected by 17beta-estradiol [PMID 23019147, 31614463]; N(alpha)-methyl-L-tryptophan [PMID 31054353]; Resveratrol [PMID 23557933]; aflatoxin B1 [PMID 22100608, 27153756]; amiodarone [PMID 19774075]; benzo[a]pyrene [PMID 27901495]; caffeine [PMID 35688186]; cobalt dichloride [PMID 22941251]; copper(II) oxide [PMID 22077320]; copper(II) sulfate [PMID 19549813]; coumarin [PMID 35688186]; leflunomide [PMID 28988120]; ozone [PMID 35430440]; perfluorooctane-1-sulfonic acid [PMID 27153767]; sodium arsenite [PMID 28595984]; temozolomide [PMID 31758290]; trichostatin A [PMID 28542535]; urethane [PMID 28818685].